ARID3A: innate immunity interactions
Curated in InnateDB. Organism: Homo sapiens.

- APP physically associates with ARID3A (physical association). protein array, PMID 21832049